Reaction: ATP + 2,5-Anhydro-D-mannitol <-> ADP + 2,5-Anhydro-D-mannitol 6-phosphate (SABIO-RK)

Saccharomyces cerevisiae: hexokinase (EC 2.7.1.1), HXK2 (P04807). Source: Substrate synergism and the kinetic mechanism of yeast hexokinase (PMID 7041974).
  - 2,5-Anhydro-D-mannitol + ATP => ADP + 2,5-Anhydro-D-mannitol 6-phosphate; cofactor Mg2+; rate law Random Bi Bi; pH 8, 25 °C; Km(ATP) 0.0003 ± 2e-05 M, Km(2,5-Anhydro-D-mannitol) 0.0047 M, Vmax/Km(ATP) 0.36, Vmax 1.68, specific enz. activity 2.217e-06 to 5.55e-06 katal l^-1
  - 2,5-Anhydro-D-mannitol + ATP => 2,5-Anhydro-D-mannitol 6-phosphate + ADP; cofactor Mg2+; rate law Random Bi Bi; pH 8, 25 °C; Vmax 1.28, Kd(2,5-Anhydro-D-mannitol) 0.061 ± 0.008 M, Km(2,5-Anhydro-D-mannitol) 0.0047 ± 0.0004 M, Km(ATP) 0.00014 ± 2e-05 M, specific enz. activity 2.217e-06 to 5.55e-06 katal l^-1, Kd(ATP) 0.0018 ± 0.0002 M